gpi-anchor
Organism: Homo sapiens
Source: Ramilowski location, location

Members (129):
- ACHE, ALPG, ALPI, ALPL, ALPP, ART1, ART3, ART4, BCAN, BST1, BST2, CA4, CD109, CD14, CD160, CD177, CD24, CD48, CD52, CD55, CD58, CD59, CDH13, CEACAM5, CEACAM6, CEACAM7, CEACAM8, CFC1, CNTFR, CNTN1, CNTN2, CNTN3, CNTN4, CNTN5, CNTN6, CPM, CRIPTO, DPEP1, DPEP2, DPEP3, EFNA1, EFNA2, EFNA3, EFNA4, EFNA5, ENPP6, FCGR3B, FOLR1, FOLR2, GAS1
- GFRA1, GFRA2, GFRA3, GFRA4, GML, GP2, GPC1, GPC2, GPC3, GPC4, GPC5, GPC6, HJV, HYAL2, ITLN1, LPL, LSAMP, LY6D, LY6E, LY6G6C, LY6G6D, LY6H, LY6K, LYNX1, LYPD1, LYPD2, LYPD3, LYPD4, LYPD5, LYPD6B, LYPD8, MDGA1, MDGA2, MELTF, MMP17, MMP25, MSLN, NCAM1, NEGR1, NRN1, NRN1L, NT5E, NTM, NTNG1, NTNG2, OMG, OPCML, OTOA, PLAUR, PRND
- PRNP, PRSS21, PSCA, RAET1L, RECK, RGMA, RGMB, RTN4R, RTN4RL1, RTN4RL2, SEMA7A, SLURP2, SPACA4, SPAM1, SPRN, TECTA, TECTB, TEX101, TFPI, THY1, TNFRSF10C, TREH, ULBP1, ULBP2, ULBP3, UMOD, VNN1, VNN2, XPNPEP2